MIBiG BGC0002733: sinapigladioside

Organism: Burkholderia gladioli (NCBI taxon 28095)
Biosynthetic class: other
Locus: WITE01000002.1, positions 212744-228107. Evidence linking the locus to the compound: Gene expression correlated with compound production
Annotation: completeness unknown, quality questionable.

Compounds
- sinapigladioside: SMILES CO[C@H]1[C@H](O)CO[C@@H](O[C@H]2[C@H](C)O[C@@H](OC3=CC=C(/C=C/N=C=S)C=C3)[C@H](O)[C@@H]2O)[C@@H]1O; bioactivity: antifungal; database ids npatlas:NPA032862

Genes, in cluster order
- LvStA_00363 (KAF1061750.1; 327 aa, + strand): hypothetical protein. predicted role: biosynthetic, additional; domains DIT1_PvcA
- ydhC_1 (LvStA_00364, KAF1061751.1; 414 aa, + strand): Inner membrane transport protein YdhC. predicted role: transport
- LvStA_00365 (KAF1061752.1; 156 aa, + strand): hypothetical protein
- carC (LvStA_00366, KAF1061753.1; 611 aa, + strand): (5R)-carbapenem-3-carboxylate synthase. predicted role: biosynthetic; domain order TauD; EC 1.14.20.3
- LvStA_00367 (KAF1061754.1; 429 aa, + strand): PGL/p-HBAD biosynthesis glycosyltransferase. predicted role: biosynthetic, additional; EC 2.4.1.-
- LvStA_00368 (KAF1061755.1; 817 aa, + strand): hypothetical protein
- LvStA_00369 (KAF1061756.1; 226 aa, + strand): hypothetical protein
- LvStA_00370 (KAF1061757.1; 472 aa, + strand): Decaprenyl-phosphate phosphoribosyltransferase. EC 2.4.2.45
- dprE1 (LvStA_00371, KAF1061758.1; 460 aa, + strand): Decaprenylphosphoryl-beta-D-ribose oxidase. EC 1.1.98.3
- LvStA_00372 (KAF1061759.1; 246 aa, + strand): putative oxidoreductase. predicted role: biosynthetic, additional; EC 1.-.-.-
- rfbB_1 (LvStA_00373, KAF1061760.1; 311 aa, + strand): dTDP-glucose 4,6-dehydratase. predicted role: biosynthetic, additional; domains RmlD_sub_bind; EC 4.2.1.46
- pds (LvStA_00374, KAF1061761.1; 431 aa, + strand): 15-cis-phytoene desaturase. predicted role: biosynthetic, additional; domains DAO; EC 1.3.5.5
- LvStA_00375 (KAF1061762.1; 152 aa, + strand): hypothetical protein

References: PMID 33739557, doi:10.1002/cbic.202100089